Candidate Homo sapiens genes, from OCR of the figure and alias matching: TBK1, MAVS, IRF3, CTNNB1, PEX13, PEX11B, PEX7, PEX2

Caption: Insights into the counteraction of host defense by viral protease and Vpu. (A) Inhibition of antiviral signaling by viral protease: The host RIG-I senses viral ssRNA to promote the antiviral signaling through MAVS and activates the IκB kinases (IKKs). The IKKε phosphorylates IRF3, which then translocates into the nucleus to trigger the IFN-I production. On the other hand, IKK-α/β phosphorylates and degrades IκB, reliving NF-κB to go into the nucleus for transcription of proinflammatory cytokine genes. The viral protease (PR) promotes the degradtaion of RIG-I in the cytosol. (B) Suppression of peroxisome biogenesis by Vpu: in the absence of HIV-1 infection, the adapter protein βTrCP binds to β-catenin and promotes its degradation via ubiquitin-mediated proteasomal pathway. Upon HIV-1 infection, the Vpu stabilizes the β-catenin by sequestering βTrCP. Subsequently, β-catenin enters into the nucleus and activates the transcription factor TCF-4, which is required to drive the expression of indicated microRNAs. These microRNAs were found to regulate the expression of peroxisome biogenesis factors for peroxisome synthesis. However, the peroxisomal MAVS triggers the rapid induction of type III IFNs downstream ISGs that acts as antiviral factors. The direct/indirect counteraction of peroxisomal MAVS signaling by HIV-1 remains to be elucidated.
Paper: From Entry to Egress: Strategic Exploitation of the Cellular Processes by HIV-1. Pavitra Ramdas, et al. Front Microbiol. 2020;11:559792. PMC7746852, F3
Pathway figure: Insights into the counteraction of host defense by viral protease and Vpu
